RIPK3 (receptor interacting serine/threonine kinase 3)
Homo sapiens, PhosphoSitePlus regulatory sites

Protein type: EC 2.7.11.1; KINASE; Kinase, protein; Protein kinase, Ser/Thr (non-receptor); Protein kinase, TKL
UniProt: Q9Y572

Modified sites with a known effect (9):
- S164 phosphorylation: KLADFGLsTFQGGSQ | domain Pkinase | function: enzymatic activity, inhibited; phosphorylation | note: inhibits MLKL phosphorylation and necroptosis | PMID 35739084
- T165 phosphorylation: LADFGLStFQGGSQS | domain Pkinase | function: enzymatic activity, inhibited; phosphorylation | note: inhibits MLKL phosphorylation and necroptosis | PMID 35739084
- T182 phosphorylation: GSGEPGGtLGYLAPE | domain Pkinase | function: molecular association, regulation; enzymatic activity, induced | process: apoptosis, induced | protein binding: PELI1 (induced); MLKL (induced) | note: pT182 leads to induced necroptosis. interaction of pT182 with PELI1 leads to RIPK3 ubiquitination and degradation. | PMID 29883609
- T224 phosphorylation: GREVELPtEPSLVYE | domain Pkinase | function: molecular association, regulation | protein binding: MLKL (induced) | PMID 35739084
- S227 phosphorylation: VELPTEPsLVYEAVC | domain Pkinase | function: molecular association, regulation; phosphorylation | process: signaling pathway regulation | protein binding: MLKL (induced) | note: induces necrosis through the necrosis pathway | PMID 22265413; 29883609; 35256774; 35739084
- R486 dimethylation: LAPSGKGrGLQHPPP | process: signaling pathway regulation | note: necroptotic signaling by MLKL phosphorylation and ERK1/2 activation | PMID 36658119
- R486 methylation: LAPSGKGrGLQHPPP | function: molecular association, regulation; phosphorylation | protein binding: RIPK1 (disrupted) | note: inhibits interaction and the necrosome formation, Inhibits PIPK3 phosphorylation and necroptosis activation | PMID 37005412
- K501 ubiquitylation: VGSQEGPkDPEAWSR | function: protein degradation | note: TNF-induced necrosis | PMID 33953350
- K518 ubiquitylation: GWYNHSGk_______ | function: phosphorylation | note: TBZ-induced necroptosis, necroptotic cell death,  necroptosis-induced RIPK3 phosphorylation | PMID 33369872
